# INPP5D
Type: protein
Organism: Homo sapiens
Identifier: Q92835
Protein name: Phosphatidylinositol 3,4,5-trisphosphate 5-phosphatase 1

Targets:
- INPP5D down-regulates the activity of TRAF6 by binding. PMID 24817116
- INPP5D up-regulates the quantity of phosphatidylinositol bisphosphate (small molecule) by chemical modification. PMID 23650141
- INPP5D down-regulates the quantity of PIP3 (small molecule) by chemical modification. PMID 12421919
- INPP5D down-regulates the activity of PLCG2 by dephosphorylation. PMID 32323266
- INPP5D down-regulates the activity of SYK by dephosphorylation. PMID 32323266